Automatic matches of the figure's words to Homo sapiens gene names (unchecked): CYP7B1, MTF2

Caption: Enterohepatic circulation of BAs. BAs are synthesized from cholesterol in the liver through classic and alternative pathways. The classic pathway includes a series of reactions to produce diols and triols, which are carboxylated by mitochondrial CYP27A1 to produce the primary BAs CA and CDCA. These two BAs combine with taurine or glycine to form primary conjugated BAs, which are then secreted from the biliary tract into the intestinal cavity and metabolized by the intestinal flora to form secondary BAs (deoxycholic acid and lithocholic acid). Approximately 95% of BAs are reabsorbed in the terminal ileum and ascending colon, and approximately 5% are excreted in the feces. The alternative pathway includes a series of enzymatic reactions to form 5-cholesten-3β,7α,27-triol. When 5-cholesten-3β,7α-diol production disorders or secondary BA excretion disorders occur, they may lead to coronary heart disease, hypertension and other cardiovascular diseases. BAs, bile acids; CA, cholic acid; CDCA, chenodeoxycholic acid.
Paper: Gut microbiota metabolites as integral mediators in cardiovascular diseases (Review). Ying Zhu, et al. Int J Mol Med. 2020 Sep;46(3):936-948. PMC7388831, F2
Pathway figure: Enterohepatic circulation of BAs
